# Ipratropium bromide (USP)
KEGG drug D02212
Also called: Ipratropium bromide hydrate (JP18); Atrovent (TN)

## Properties
  Formula: C20H30NO3. Br. H2O
  Exact mass: 429.1515
  Mol weight: 430.3764

## Efficacy
  Bronchodilator, Muscarinic acetylcholine receptor antagonist

## Diseases
  Chronic obstructive pulmonary disease
  Emphysema

## Targets
  muscarinic cholinergic receptor antagonist [HSA:1128 1129 1131 1132
  1133]

## Pathways of the targets
  cAMP signaling pathway (hsa04024)
  Neuroactive ligand-receptor interaction (hsa04080)
  Cholinergic synapse (hsa04725)

## Interactions
  Drug interaction

## Class
  Neuropsychiatric agent
  DG01491  Muscarinic cholinergic receptor antagonist

## Products
  IPRATROPIUM BROMIDE (A-S Medication Solutions), IPRATROPIUM BROMIDE (A-S Medication Solutions), IPRATROPIUM BROMIDE (A-S Medication Solutions), IPRATROPIUM BROMIDE (Advagen Pharma), IPRATROPIUM BROMIDE (Advagen Pharma), IPRATROPIUM BROMIDE (American Health Packaging), IPRATROPIUM BROMIDE (Amneal Pharmaceuticals NY LLC), IPRATROPIUM BROMIDE (Amneal Pharmaceuticals NY LLC), IPRATROPIUM BROMIDE (Apotex Corp.), IPRATROPIUM BROMIDE (Apotex Corp.), IPRATROPIUM BROMIDE (Aurobindo Pharma Limited), IPRATROPIUM BROMIDE (Bausch & Lomb Incorporated), IPRATROPIUM BROMIDE (Bausch & Lomb Incorporated), IPRATROPIUM BROMIDE (Bryant Ranch Prepack), IPRATROPIUM BROMIDE (Bryant Ranch Prepack), IPRATROPIUM BROMIDE (Cardinal Health 107), IPRATROPIUM BROMIDE (Chartwell RX), IPRATROPIUM BROMIDE (Hikma Pharmaceuticals USA), IPRATROPIUM BROMIDE (Hikma Pharmaceuticals USA), IPRATROPIUM BROMIDE (Lupin Pharmaceuticals), IPRATROPIUM BROMIDE (Lupin Pharmaceuticals), IPRATROPIUM BROMIDE (Mylan Pharmaceuticals), IPRATROPIUM BROMIDE (NORTHSTAR RX LLC), IPRATROPIUM BROMIDE (NORTHSTAR RX LLC), IPRATROPIUM BROMIDE (Nephron Pharmaceuticals Corporation), IPRATROPIUM BROMIDE (NuCare Pharmaceuticals), IPRATROPIUM BROMIDE (Oceanside Pharmaceuticals), IPRATROPIUM BROMIDE (Rising Pharma Holdings), IPRATROPIUM BROMIDE (Ritedose Pharmaceuticals), IPRATROPIUM BROMIDE (Sun Pharmaceutical Industries), IPRATROPRIUM BROMIDE (Oceanside Pharmaceuticals)

## Classification
  Anatomical Therapeutic Chemical (ATC) classification > R RESPIRATORY SYSTEM > R01 NASAL PREPARATIONS > R01A DECONGESTANTS AND OTHER NASAL PREPARATIONS FOR TOPICAL USE > R01AX Other nasal preparations > R01AX03 Ipratropium bromide
  Anatomical Therapeutic Chemical (ATC) classification > R RESPIRATORY SYSTEM > R03 DRUGS FOR OBSTRUCTIVE AIRWAY DISEASES > R03B OTHER DRUGS FOR OBSTRUCTIVE AIRWAY DISEASES, INHALANTS > R03BB Anticholinergics > R03BB01 Ipratropium bromide
  USP drug classification > Respiratory Tract/Pulmonary Agents > Bronchodilators, Anticholinergic > Ipratropium
  Therapeutic category of drugs in Japan > 2  Agents affecting individual organs > 22  Respiratory organ agents > 225  Bronchodilators > 2259  Others
  Drug groups > Neuropsychiatric agent > DG01491  Muscarinic cholinergic receptor antagonist
  Target-based classification of drugs > G Protein-coupled receptors > Rhodopsin family > Acetylcholine (muscarinic) > CHRM
  Drugs listed in the Japanese Pharmacopoeia > Chemicals

## Comment
  Tropane derivative, Quaternary ammonium compound
  Therapeutic category: 2259
  ATC code: R01AX03 R03BB01
  Product: D02212<JP/US>
  Product (mixture): D10256<US>

## Cross-references
  CAS: 22254-24-6
  PubChem: 7849272
  ChEBI: 5957
  LigandBox: D02212
  NIKKAJI: J252.827D
